Copper homeostasis and regulatory mechanisms including extra‐ and intracellular dissolution of pure and Fe‐doped CuO NPs
Model‐Based Nanoengineered Pharmacokinetics of Iron‐Doped Copper Oxide for Nanomedical Applications. Hendrik Naatz, et al. Angew Chem Int Ed Engl. 2020 Jan 27;59(5):1828-1836. PMC7004194, Figure 5

Copper homeostasis and regulatory mechanisms including extra‐ and intracellular dissolution of pure and Fe‐doped CuO NPs. For the basal metabolism involving the secretory pathway, copper uptake is regulated by copper importing proteins, for example, CTR1. In case of elevated extracellular copper levels, CTR1 is internalized, while intracellular excess copper is excreted by ATPase. When overwhelmingly large [Cu2+] is present in the cell (case of pure CuO), the Cu‐ATPase fails to function (all the cells die). When it is too low (10 % Fe‐doping), the ions are easily reduced and transported (no effect). In the third case (6 % Fe‐doping) when the Cu2+ release is controlled, the complexation with the cellular constituents and the Cu2+/Cu+ redox balance can precisely regulate the target cell apoptosis without Cu2+ diffusing to the normal cells. Our findings are embedded in the regulatory mechanisms of copper homeostasis proposed in the literature,, see references in the figure.
